CYP17A1 (Homo sapiens): relations recorded in HumanCyc
Pathway Commons derived these pairs by rule from the database's reactions. Any PMIDs belong to those reactions, and may not test the pair.

CYP17A1 catalyses a step that follows the step catalysed by HSD17B2 [PMID 11940569, 17386955]; HSD3B1 [PMID 1714904, 1944309, 2243100, 2770297, 2843762, 8550762 and 8 more]; HSD3B2 [PMID 1714904, 1944309, 2243100, 2770297, 2843762, 7578007 and 14 more].
CYP17A1 catalyses a step that precedes the step catalysed by ACSS1 [PMID 4326157, 7578007, 10049998, 11150295, 17386955]; ACSS2 [PMID 10843999, 17386955]; ACSS3 [PMID 17386955]; AKR1C1 [PMID 17386955]; CYP21A2 [PMID 1864962, 3038528, 3487786, 7893148, 10406467, 16541276 and 3 more]; HSD17B1 [PMID 15562394, 15640159, 15666818, 15934942, 16030167, 16054388 and 5 more]; SULT2A1 [PMID 2268288, 8185618, 9536209, 9931027, 10406467, 10623578 and 18 more]; SULT2B1 [PMID 2268288, 8185618, 9536209, 9799594, 9931027, 10406467 and 9 more].
CYP17A1 controls consumption of progesterone [PMID 1714904, 2843762, 7893148, 8550762, 9326943, 9435441 and 12 more].
CYP17A1 controls production of 17alpha-hydroxyprogesterone [PMID 7893148, 10406467, 16030167, 17194026, 17386955, 21427057 and 1 more].